Tropane alkaloid biosynthesis: steps and enzymes across species

Class: Alkaloid biosynthesis. Curated in 9 organisms.

Members:
- 3-oxoglutarate synthase (EC 2.3.1.333), 5 proteins: 2 malonyl-CoA + H2O = 3-oxoglutarate + CO2 + 2 CoA
- Spermidine copper dependent amine oxidase 1 (EC 1.4.3.-), 2 proteins: a primary methyl amine + O2 + H2O = an aldehyde + H2O2 + NH4(+)
- Spermidine copper dependent amine oxidase 2 (EC 1.4.3.-), 2 proteins: a primary methyl amine + O2 + H2O = an aldehyde + H2O2 + NH4(+)
- Cocaine synthase (EC 2.3.1.334), 2 proteins: ecgonine methyl ester + benzoyl-CoA = cocaine + CoA; ecgonine methyl ester + (E)-cinnamoyl-CoA = cinnamoylcocaine + CoA
- Ecgonone synthase (EC 1.14.14.194), 2 proteins: (S)-4-(1-methylpyrrolidin-2-yl)-3-oxobutanoate + reduced [NADPH--hemoprotein reductase] + O2 = (+)-ecgonone + oxidized [NADPH--hemoprotein reductase] + 2 H2O + H(+)
- S-adenosyl-methionine 4-1-methyl-2-pyrrolidinyl-3-oxobutanic acid methyltransferase (EC 2.1.1.403), 2 proteins: (+)-ecgonone + S-adenosyl-L-methionine = ecgonone methyl ester + S-adenosyl-L-homocysteine
- Littorine mutase/monooxygenase (EC 1.14.14.195), 2 proteins: (R)-littorine + reduced [NADPH--hemoprotein reductase] + O2 = hyoscyamine aldehyde + oxidized [NADPH--hemoprotein reductase] + 2 H2O + H(+); (R)-littorine + reduced [NADPH--hemoprotein reductase] + O2 = (2R,3R)-3-hydroxylittorine + oxidized [NADPH--hemoprotein reductase] + H2O + H(+)
- Tropinone synthase (EC 1.14.14.194), 2 proteins: (S)-4-(1-methylpyrrolidin-2-yl)-3-oxobutanoate + reduced [NADPH--hemoprotein reductase] + O2 = (+)-ecgonone + oxidized [NADPH--hemoprotein reductase] + 2 H2O + H(+)
- Putrescine N-methyltransferase 1 (EC 2.1.1.53), 2 proteins: putrescine + S-adenosyl-L-methionine = N-methylputrescine + S-adenosyl-L-homocysteine + H(+)
- Putrescine N-methyltransferase 2 (EC 2.1.1.53), 2 proteins: putrescine + S-adenosyl-L-methionine = N-methylputrescine + S-adenosyl-L-homocysteine + H(+)
- Tropinone reductase 2 (EC 1.1.1.236), 2 proteins: pseudotropine + NADP(+) = tropinone + NADPH + H(+)
- Fe(II)/2-oxoglutarate-dependent dioxygenase 1 (EC 1.14.11.-), 1 protein
- Fe(II)/2-oxoglutarate-dependent dioxygenase 2 (EC 1.14.11.-), 1 protein
- Fe(II)/2-oxoglutarate-dependent dioxygenase 3 (EC 1.14.11.-), 1 protein
- Fe(II)/2-oxoglutarate-dependent dioxygenase 4 (EC 1.14.11.-), 1 protein
- Fe(II)/2-oxoglutarate-dependent dioxygenase 5 (EC 1.14.11.-), 1 protein
- Alpha/beta hydrolase 1 (EC 3.1.1.-), 1 protein
- Acetyl transferase 1 (EC 2.3.1.-), 1 protein
- Carbonic anhydrase-like 1a (EC 4.2.1.-), 1 protein
- Carbonic anhydrase-like 1b (EC 4.2.1.-), 1 protein
- Carbonic anhydrase-like 2a (EC 4.2.1.-), 1 protein
- Carbonic anhydrase-like 2b (EC 4.2.1.-), 1 protein
- Carbonic anhydrase-like 3 (EC 4.2.1.1), 1 protein: hydrogencarbonate + H(+) = CO2 + H2O
- Cytochrome P450 782C1 (EC 1.14.-.-), 1 protein
- Cytochrome P450 782C2a (EC 1.14.-.-), 1 protein
- Cytochrome P450 782C2b (EC 1.14.-.-), 1 protein
- Cytochrome P450 782C2c (EC 1.14.-.-), 1 protein
- Piperidyl ketide synthase 1 (EC 2.3.1.333), 1 protein: 2 malonyl-CoA + H2O = 3-oxoglutarate + CO2 + 2 CoA
- Piperidyl ketide synthase 2 (EC 2.3.1.333), 1 protein: 2 malonyl-CoA + H2O = 3-oxoglutarate + CO2 + 2 CoA
- Short-chain dehydrogenase/reductase 1 (EC 1.1.1.-), 1 protein
- Short-chain dehydrogenase/reductase 2 (EC 1.1.1.-), 1 protein
- 3-oxoglutaric acid synthase 1 (EC 2.3.1.333), 1 protein: 2 malonyl-CoA + H2O = 3-oxoglutarate + CO2 + 2 CoA
- 3-oxoglutaric acid synthase 2 (EC 2.3.1.333), 1 protein: 2 malonyl-CoA + H2O = 3-oxoglutarate + CO2 + 2 CoA
- Methylecgonone reductase (EC 1.1.1.334), 1 protein: ecgonine methyl ester + NADP(+) = ecgonone methyl ester + NADPH + H(+)
- 3-oxoglutarate synthase 1 (EC 2.3.1.333), 1 protein: 2 malonyl-CoA + H2O = 3-oxoglutarate + CO2 + 2 CoA
- 3-oxoglutarate synthase 2 (EC 2.3.1.333), 1 protein: 2 malonyl-CoA + H2O = 3-oxoglutarate + CO2 + 2 CoA
- Littorine synthase (EC 2.4.1.400), 1 protein: (R)-3-phenyllactyl-beta-D-glucose + tropine = (R)-littorine + D-glucose
- Tropinone reductase I (EC 1.1.1.206), 1 protein: tropine + NADP(+) = tropinone + NADPH + H(+)
- Putrescine N-methyltransferase (EC 2.1.1.53), 1 protein: putrescine + S-adenosyl-L-methionine = N-methylputrescine + S-adenosyl-L-homocysteine + H(+)
- Tropinone reductase 1 (EC 1.1.1.206), 1 protein: tropine + NADP(+) = tropinone + NADPH + H(+)
